ZNF785 (Homo sapiens): relations recorded in Comparative Toxicogenomics Database
Pathway Commons computed the links between genes from records about chemicals. Many just mean that two genes share a chemical or a treatment in the cited papers.

ZNF785 has its expression controlled by NOG [PMID 27188386].
ZNF785 is affected by 2-palmitoylglycerol [PMID 37199045]; Lactic Acid [PMID 30851411]; benzo[a]pyrene [PMID 27901495]; coumestrol [PMID 19167446]; diazinon [PMID 22964155]; dorsomorphin [PMID 27188386]; doxorubicin [PMID 29803840]; panobinostat [PMID 26272509, 27188386]; phenylmercury acetate [PMID 26272509, 27188386]; valproic acid [PMID 23179753, 24383497, 24935251, 25192806, 25979313, 26272509 and 3 more].